1-(4-hydroxyiminomethylpyridinium)-3-(carbamoylpyridinium) propane dibromide
Mus musculus, Comparative Toxicogenomics Database, MeSH C481758

Interactions in context:
- [1-(4-hydroxyiminomethylpyridinium)-3-(carbamoylpyridinium) propane dibromide co-treated with Atropine] inhibits the reaction [Sarin results in decreased activity of ACHE protein] (PMID 31794810)
- [[1-(4-hydroxyiminomethylpyridinium)-3-(carbamoylpyridinium) propane dibromide co-treated with cucurbit(7)uril] co-treated with Atropine] inhibits the reaction [Sarin results in decreased activity of ACHE protein] (PMID 31794810)

Effects on cell and tissue processes:
- [1-(4-hydroxyiminomethylpyridinium)-3-(carbamoylpyridinium) propane dibromide co-treated with Atropine] inhibits the reaction [Malathion results in increased membrane lipid catabolic process], in Prefrontal Cortex (PMID 18035420)
